# GL50803_005358

Organism: Giardia intestinalis
Source: iPTMnet
Note: the organism is that of the substrates

Substrates (phosphorylation sites) (1):
- GL50803_005358 (Aurora kinase): T205 (UniProt); PMID 27859890
